Reaction: CoA:NADP+ oxidoreductase
KEGG reaction R07175

Equation
2 CoA + NADP+ <=> CoA-disulfide + NADPH + H+

Compounds
* NADPH (C00005, C21H30N7O17P3)
* NADP+ (C00006, C21H29N7O17P3)
* CoA (C00010, C21H36N7O16P3S)
* H+ (C00080, H)
* CoA-disulfide (C02015, C42H70N14O32P6S2)

Substrate-product pairs
* NADPH / NADP+ (RC00001)
* CoA / CoA-disulfide (RC00011)

Enzymes
* CoA-disulfide reductase (EC 1.8.1.14)

Cross-references
* RHEA: 14708
